Relations of Homo sapiens FAIM in Comparative Toxicogenomics Database, through Pathway Commons
Pathway Commons computed the links between genes from records about chemicals. Many just mean that two genes share a chemical or a treatment in the cited papers.

FAIM has its expression controlled by PPARA [PMID 19710929].
FAIM is affected by (-)-epigallocatechin 3-gallate [PMID 22079256]; 17beta-estradiol [PMID 17404688]; CGP 52608 [PMID 28238834]; N(alpha)-methyl-L-tryptophan [PMID 31054353]; Vitamin E [PMID 19244175]; all-trans-retinoic acid [PMID 21934132, 33167477]; benzo[a]pyrene [PMID 27901495]; bisphenol A [PMID 29275510, 33221593]; carbamazepine [PMID 25979313]; copper(II) sulfate [PMID 19549813]; cyclosporin A [PMID 25562108]; dexamethasone [PMID 25047013]; diazinon [PMID 22964155]; dicrotophos [PMID 28302478]; entinostat [PMID 27188386]; ivermectin [PMID 32959892]; leflunomide [PMID 28988120]; motexafin gadolinium [PMID 16357179]; paracetamol [PMID 21420995, 30723492]; phenobarbital [PMID 19084549, 19159669]; pirinixic acid [PMID 19710929]; potassium chromate [PMID 22079256]; progesterone [PMID 17404688]; quercetin [PMID 21632981]; quercitrin [PMID 25193878].
FAIM is affected by valproic acid [PMID 19101580, 22083351, 23179753, 25979313, 27188386, 28001369 and 1 more]; vorinostat [PMID 22083351]; zinc acetate [PMID 16357179].
FAIM is in a complex with RORA.